Type: antibody, approved drug

Targets:
complement C5 (antibody, binding, selective; pKd 10.5; human)
complement C5 (antibody, binding, selective; pKd 10.5; human; PMID 29649283)
complement C5 (antibody, binding, selective; pKd 9.2; human; PMID 29649283)

Ligand: eculizumab